Putative nucleoside transporter yegT (yegT, b2098, UniProt P76417)

Organism: Escherichia coli K-12 MG1655
Location: Cell inner membrane; Multi-pass membrane protein
General function: Involved in nucleoside transmembrane transporter activity
Specific function: Could be involved in nucleoside transport

Gene Ontology
Component: cell part; integral to membrane; intrinsic to membrane; membrane part
Function: nucleobase, nucleoside, nucleotide and nucleic acid transmembrane transporter activity; nucleoside transmembrane transporter activity; substrate-specific transmembrane transporter activity; transmembrane transporter activity; transporter activity
Process: establishment of localization; nucleobase, nucleoside, nucleotide and nucleic acid transport; nucleoside transport; transport

References
PMID 9278503, PMID 15919996, PMID 16738553, PMID 9097040